mRNA capping I
Source: HumanCyc, through Pathway Commons. Organism: Homo sapiens.
Genes (1): RNMT
Small molecules (2): S-adenosyl-L-homocysteine zwitterion; S-adenosyl-L-methionine zwitterion
These relations were computed from reaction records, so a cited paper may support only one of the underlying steps.

Relations between its molecules:
S-adenosyl-L-methionine zwitterion is consumed under control of RNMT [PMID 10347220].
S-adenosyl-L-methionine zwitterion is used to produce S-adenosyl-L-homocysteine zwitterion [PMID 14705, 657528, 1508200, 1556110, 2585022, 2758725 and 350 more].
RNMT controls production of S-adenosyl-L-homocysteine zwitterion [PMID 10347220].